Curated chemical-gene interactions, Comparative Toxicogenomics Database
Organism: Mus musculus

Interactions in context:
- the compound inhibits the reaction [MARCO protein binds to and results in increased uptake of Polystyrenes] (PMID 17361018)

Compound: Poly G (MeSH D011068)
